rhto: Folate biosynthesis
Organism: Rhodotorula toruloides
12 reactions and 8 genes.

reaction | equation | compartment | EC | gene rule | PMID
r_0066: 4-amino-4-deoxychorismate synthase | chorismate + L-glutamine → 4-amino-4-deoxychorismate + L-glutamate | cytoplasm | 2.6.1.85 | RHTO_01811 | -
r_0346: dihydrofolate synthase | 7,8-dihydropteroate + ATP + L-glutamate → ADP + dihydrofolic acid + H+ + phosphate | cytoplasm | 6.3.2.12 | RHTO_03440 | -
r_0344: dihydrofolate reductase | dihydrofolic acid + H+ + NADPH → NADP(+) + THF | cytoplasm | 1.5.1.3 | RHTO_02268 | -
r_1031: tetrahydrofolate:L-glutamate gamma-ligase (ADP-forming) | ATP + L-glutamate + THF ⇌ 5,6,7,8-tetrahydrofolyl-L-glutamic acid + ADP + H+ + phosphate | cytoplasm | 6.3.2.17 | RHTO_03440 or RHTO_05405 | -
r_0345: dihydrofolate reductase | dihydrofolic acid + H+ + NADPH → NADP(+) + THF | mitochondrion | 1.5.1.3 | RHTO_02268 | -
r_0347: dihydroneopterin aldolase | 7,8-dihydroneopterin → 2-amino-6-(hydroxymethyl)-7,8-dihydropteridin-4-ol + glycolaldehyde | mitochondrion | 2.5.1.15, 2.7.6.3, 4.1.2.25 | RHTO_00942 | -
r_0017: 2-amino-4-hydroxy-6-hydroxymethyldihydropteridine diphosphokinase | 2-amino-6-(hydroxymethyl)-7,8-dihydropteridin-4-ol + ATP → (2-amino-4-hydroxy-7,8-dihydropteridin-6-yl)methyl trihydrogen diphosphate + AMP + H+ | mitochondrion | 2.5.1.15, 2.7.6.3, 4.1.2.25 | RHTO_00942 | -
r_0351: dihydropteroate synthase | (2-amino-4-hydroxy-7,8-dihydropteridin-6-yl)methyl trihydrogen diphosphate + 4-aminobenzoate → 7,8-dihydropteroate + diphosphate | mitochondrion | 2.5.1.15, 2.7.6.3, 4.1.2.25 | RHTO_00942 | -
r_0350: dihydropteroate synthase | 2-amino-6-(hydroxymethyl)-7,8-dihydropteridin-4-ol + 4-aminobenzoate → 7,8-dihydropteroate + H2O | mitochondrion | 2.5.1.15, 2.7.6.3, 4.1.2.25 | RHTO_00942 | -
r_0524: GTP cyclohydrolase I | GTP + H2O → 7,8-dihydroneopterin 3'-triphosphate + formate + H+ | cytoplasm | 3.5.4.16 | RHTO_06809 | -
r_0188: alkaline phosphatase (dihydroneopterin) | 7,8-dihydroneopterin 3'-triphosphate + 3 H2O → 7,8-dihydroneopterin + 2 H+ + 3 phosphate | cytoplasm | 3.1.3.1, 3.1.3.54, 3.1.7.6 | RHTO_04438 | -
r_0525: GTP cyclohydrolase II | GTP + 3 H2O → 2,5-diamino-4-hydroxy-6-(5-phosphoribosylamino)pyrimidine + diphosphate + formate + 2 H+ | cytoplasm | 3.5.4.25 | RHTO_04953 | -